Suppression of uPA and uPAR Attenuates Angiogenin Mediated Angiogenesis in Endothelial and Glioblastoma Cell Lines
Suppression of uPA and uPAR Attenuates Angiogenin Mediated Angiogenesis in Endothelial and Glioblastoma Cell Lines. Hari Raghu, et al. PLoS One. 2010;5(8):e12458. PMC2929192, Figure 8

(A) uPA upon binding with uPAR activates secretion of angiogenin. Angiogenin secreted by cancer cells and endothelial cells binds to a unknown endothelial receptor, forming an actin angiogenin complex and is translocated to the nucleus by a microtubule lysosomal independent pathway. Angiogenin is then transported to the nucleus where it interacts with fibrillarin in semi-confluent endothelial cells and activates 45S rRNA ribosome gene synthesis. uPA interaction with uPAR also activates Ang-1 in endothelial cells and this secreted Ang-1 by endothelial cells phosphorylates Tie-2 receptor and activates FKHR in the GRB2/Akt/BAD pathway. In panel B, in shRNA-transfected cells, as uPA and uPAR interaction is negligible, ANG secreted by endothelial cells is not translocated to the nucleus, 45S rRNA synthesis is inhibited, and ribonucleolytic activity of ANG is significantly retarded. Ang-1 induced Tie-2 phosphorylation, Forkhead in Rhabdosarcoma (FKHR) activation and the GRB2/AKT/ERK/BAD pathway was significantly retarded in shRNA-transfected endothelial cells.
